DNA-directed RNA polymerase II complex
Organism: Homo sapiens
Complex Portal accession: CPX-7481
Also called: Pol II complex; RNAPII complex; Gdown1-containing Pol II complex
Assembly: Heterododecamer

Catalyzes the transcription of RNA from a DNA template by acting as a nucleotidyl transferase that polymerizes ribonucleotides at the 3' end of an RNA transcript. Synthesizes precursors of mRNAs, and most snRNA and microRNAs. During a transcription cycle, Pol II, general transcription factors and the mediator complex (CPX-3227) assemble as the preinitiation complex (PIC) at the promoter. 11-15 base pairs of DNA surrounding the transcription start site are melted and the single-stranded DNA template strand of the promoter is positioned deeply within the central active site cleft of Pol II to form the open complex. After synthesis of about 30 bases of RNA, Pol II releases its contacts with the core promoter and the rest of the transcription machinery (promoter clearance) and enters the stage of transcription elongation in which it moves on the template as the transcript elongates. Pol II appears to oscillate between inactive and active conformations at each step of nucleotide addition.

Properties: Pol II is composed of mobile elements that move relative to each other. The core element with the central large cleft comprises POLR2C, POLR2L, POLR2J /POLR2J2/POLR2J3, POLR2K and regions of POLR2A and POLR2B forming the active center. The clamp element (portions of POLR2A, POLR2B and POLR2C) is connected to the core through a set of flexible switches and moves to open and close the cleft. The cleft is surrounded by jaws: an upper jaw formed by portions of POLR2A, POLR2B and POLR2I, and a lower jaw. The jaws are thought to grab the incoming DNA template. The fork loop 1 (POLR2B) interacts with the RNA-DNA hybrid, possibly stabilizing it.

Gene Ontology: RNA polymerase II transcription regulatory region sequence-specific DNA binding (GO:0000977); RNA polymerase II, core complex (GO:0005665); single-stranded RNA binding (GO:0003727); nucleus (GO:0005634); transcription initiation at RNA polymerase II promoter (GO:0006367); transcription elongation by RNA polymerase II promoter (GO:0006368)

Components:
1. magnesium(2+) (CHEBI:18420), 2 copies
2. zinc(2+) (CHEBI:29105), 2 copies
3. POLR2D (DNA-directed RNA polymerase II subunit RPB4, UniProt O15514), 1 copy
4. POLR2C (DNA-directed RNA polymerase II subunit RPB3, UniProt P19387), 1 copy
5. POLR2E (DNA-directed RNA polymerases I, II, and III subunit RPABC1, UniProt P19388), 1 copy
6. POLR2A (DNA-directed RNA polymerase II subunit RPB1, UniProt P24928)
7. POLR2B (DNA-directed RNA polymerase II subunit RPB2, UniProt P30876)
8. POLR2I (DNA-directed RNA polymerase II subunit RPB9, UniProt P36954), 1 copy
9. POLR2H (DNA-directed RNA polymerases I, II, and III subunit RPABC3, UniProt P52434), 1 copy
10. POLR2J (DNA-directed RNA polymerase II subunit RPB11-a, UniProt P52435), 1 copy
11. POLR2K (DNA-directed RNA polymerases I, II, and III subunit RPABC4, UniProt P53803), 1 copy
12. POLR2F (DNA-directed RNA polymerases I, II, and III subunit RPABC2, UniProt P61218), 1 copy
13. POLR2G (DNA-directed RNA polymerase II subunit RPB7, UniProt P62487), 1 copy
14. POLR2L (DNA-directed RNA polymerases I, II, and III subunit RPABC5, UniProt P62875), 1 copy

EC: 2.7.7.6
Rhea reactions: RHEA:21248
Reactome: R-HSA-209680
PDB structures: 2C35
Evidence: biological system reconstruction evidence based on paralogy evidence used in manual assertion (ECO:0005546)
References: PMID 16769904, PMID 9852112